Schematic diagram for anti-ethanol caused damage in K
Kluyveromyces marxianus developing ethanol tolerance during adaptive evolution with significant improvements of multiple pathways. Wenjuan Mo, et al. Biotechnol Biofuels. 2019;12:63. PMC6429784, F4

A schematic diagram for anti-ethanol caused damage in K. marxianus. In the left part of this figure, accumulated ethanol in the medium imposes an osmotic pressure to the yeast cell and subsequently activates the osmotic responsive pathway. In the middle part, environmental ethanol permeates into the cell and disrupts cell membrane. In the right part, cell membrane lipids are synthesized to fortify and repair the damaged cell membrane. In the lower part, ethanol disturbs protein conformation and causes oxidative stress, thus the related sensors and response pathways are activated. The group numbers and colors for the gene’s differential expression are in line with those in Fig.

Text mining of the figure suggests these Homo sapiens genes: ERG, AR, PGC, GP2
